MNXR170635: reaction in the MetaNetX namespace

Reaction: GDP (MNXM1103285) + an alpha-Neu5Ac-(2->3)-beta-D-Gal-(1->4)-[alpha-L-Fuc-(1->3)]-beta-D-GlcNAc derivative (MNXM742301) = GDP-beta-L-fucose (MNXM1364176) + an N-acetyl-alpha-neuraminyl-(2->3)-beta-D-galactosyl-(1->4)-N-acetyl-beta-D-glucosaminyl derivative (MNXM737204)
Not balanced or not checked.
Compounds:
- GDP (MNXM1103285; chebi:58189), C10H12N5O11P2, charge -3, SMILES NC1=NC2=C(N=CN2[C@@H]2O[C@H](COP(=O)([O-])OP(=O)([O-])[O-])[C@@H](O)[C@H]2O)C(=O)N1
- an alpha-Neu5Ac-(2->3)-beta-D-Gal-(1->4)-[alpha-L-Fuc-(1->3)]-beta-D-GlcNAc derivative (MNXM742301; chebi:139509), C31H50N2O23*, charge -1, SMILES [*]O[C@@H]1O[C@H](CO)[C@@H](O[C@@H]2O[C@H](CO)[C@H](O)[C@H](O[C@]3(C(=O)[O-])C[C@H](O)[C@@H](NC(C)=O)[C@H]([C@H](O)[C@H](O)CO)O3)[C@H]2O)[C@H](O[C@@H]2O[C@@H](C)[C@@H](O)[C@@H](O)[C@@H]2O)[C@H]1NC(C)=O
- GDP-beta-L-fucose (MNXM1364176; chebi:57273), C16H23N5O15P2, charge -2, SMILES C[C@@H]1O[C@H](OP(=O)([O-])OP(=O)([O-])OC[C@H]2O[C@@H](N3C=NC4=C3N=C(N)NC4=O)[C@H](O)[C@@H]2O)[C@@H](O)[C@H](O)[C@@H]1O
- an N-acetyl-alpha-neuraminyl-(2->3)-beta-D-galactosyl-(1->4)-N-acetyl-beta-D-glucosaminyl derivative (MNXM737204; chebi:136545), C25H40N2O19*, charge -1, SMILES [*]O[C@@H]1O[C@H](CO)[C@@H](O[C@@H]2O[C@H](CO)[C@H](O)[C@H](O[C@]3(C(=O)[O-])C[C@H](O)[C@@H](NC(C)=O)[C@H]([C@H](O)[C@H](O)CO)O3)[C@H]2O)[C@H](O)[C@H]1NC(C)=O

The same reaction in each source database:
- Rhea 56076: an N-acetyl-alpha-neuraminyl-(2->3)-beta-D-galactosyl-(1->4)-N-acetyl-beta-D-glucosaminyl derivative + GDP-beta-L-fucose = an alpha-Neu5Ac-(2->3)-beta-D-Gal-(1->4)-[alpha-L-Fuc-(1->3)]-beta-D-GlcNAc derivative + GDP + H(+)
